Regulon: IscR regulon
Organism: Geobacter sp. FRC-32
Source: RegPrecise 3
Regulator type: Transcription factor
Regulation mode: activator (repressor)
Size: 3 genes in 1 operons
Method: comparative genomics reconstruction; positions are relative to the first gene's start codon
Biological process: Iron-sulfur cluster biogenesis
Effector: Iron-sulfur cluster redox state
Regulator family: Rrf2
Regulator locus tag: Geob_1981
Regulog: IscR - Desulfuromonadales

Regulated operons:
- cysE-iscR-iscS. Site: ATAATTGACTGAAATAGTAAGGTAT at -69 (score 7). Genes: cysE (Geob_1982): Serine acetyltransferase (EC 2.3.1.30); iscR (Geob_1981): Iron-sulfur cluster regulator IscR; iscS (Geob_1980): Cysteine desulfurase (EC 2.8.1.7), IscS subfamily.
